Action of different hormonal therapies in AR signaling pathway
Second-Generation Androgen Receptor Antagonists as Hormonal Therapeutics for Three Forms of Prostate Cancer. Pravien Rajaram, et al. Molecules. 2020 May;25(10):2448. PMC7287767, F5

Mechanism of action of different hormonal therapies in AR signaling pathway. * First generation nonsteroidal AR antagonist.
